Reaction: Acetyl-Threonine (MNXM1092522) [side 1] = Acetyl-Threonine (MNXM1092522) [side 2]
Mass and charge balanced. Transport between compartments.
Compounds:
- Acetyl-Threonine (MNXM1092522; biggM:acthr__L)

The same reaction in each source database:
- BiGG: Acetyl-Threonine [cytosol] = Acetyl-Threonine [mitochondrion]
- BiGG: Acetyl-Threonine [extracellular] = Acetyl-Threonine [cytosol]
- BiGG: Acetyl-Threonine [model boundary] = Acetyl-Threonine [extracellular]

Names: Intra-Cellular Transport of Acetyl-Threonine; Extracellular Transport of Acetyl-Threonine; Exchange of Acetyl-Threonine

Source identifiers: BiGG ACTHRtc, BiGG ACTHRte, BiGG EX_acthr__L_e
MetaNetX MNXR154407
